5-(N-Methyl-4,5-dihydro-1H-pyrrol-2-yl)pyridin-2-ol + H2O <=> 6-Hydroxypseudooxynicotine
KEGG reaction R11049

Equation:
5-(N-Methyl-4,5-dihydro-1H-pyrrol-2-yl)pyridin-2-ol + H2O <=> 6-Hydroxypseudooxynicotine

Compounds:
  H2O (C00001, H2O)
  6-Hydroxypseudooxynicotine (C01297, C10H14N2O2)
  5-(N-Methyl-4,5-dihydro-1H-pyrrol-2-yl)pyridin-2-ol (C21075, C10H12N2O)

Substrate-product pairs:
  6-Hydroxypseudooxynicotine / 5-(N-Methyl-4,5-dihydro-1H-pyrrol-2-yl)pyridin-2-ol (RC02086)

Pathways:
  Nicotinate and nicotinamide metabolism (map00760)
  Metabolic pathways (map01100)
  Microbial metabolism in diverse environments (map01120)

Modules:
  Nicotine degradation, pyridine pathway, nicotine => 2,6-dihydroxypyridine/succinate semialdehyde (M00810)

Enzymes:
  (S)-6-hydroxynicotine oxidase (EC 1.5.3.5)
  (R)-6-hydroxynicotine oxidase (EC 1.5.3.6)

Comment:
  spontaneous
  the second step of two-step reaction (see R03202, R11048+R11049 / R07170, R11050+R11049)
